Inhibition, Mitochondrial Electron Transport Chain Complexes leads to Increase, Mitochondrial dysfunction
Key event relationship 2821, AOP-Wiki
Upstream event: Inhibition, Mitochondrial Electron Transport Chain Complexes
Downstream event: Increase, Mitochondrial dysfunction

Part of:
- Mitochondrial complexes inhibition leading to left ventricular function decrease via increased myocardial oxidative stress (AOP 479)
- Mitochondrial complexes inhibition leading to heart failure via decreased ATP production (AOP 480)